Two distinct yet interacting candidate biological pathways have been proposed for PTSD
Mechanistic signatures of comorbid PTSD with cognitive impairment implicate cortisol-induced neural toxicity. Zeming Kuang, et al. Neuropsychopharmacology. 2026 Feb 12;51(7). PMC13213041, F2

A Under dysregulated stress responses, an excessive cortisol concentration modulates glutamatergic signaling, shifting from a dual role of neuroprotection and neurotoxicity to predominantly neurotoxic effects. This cortisol-induced neurotoxicity is proposed to contribute to neurodegeneration, leading to accelerated cognitive impairment in individuals with PTSD. B In the context of PTSD in general, blood biomarkers such as BCL2 to BAX ratio within the p53 apoptosis pathway are found across multiple animal and human studies [14, 29]. In an animal model study, the ROS/JNK/p53 signaling cascade is proposed to contribute to abnormal mental responses associated with PTSD [31]

Automatic matches of the figure's words to Homo sapiens gene names (unchecked): H6PD, GNA12, HSD11B1, HSD11B2, NR3C1, GRIN2A, MAPK8, TP53, GRIN2B
